MNXR130464: beta-galactosidase

Reaction: beta-D-galactose (MNXM112) + beta-1,3-Galactobiose (MNXM164592) = beta-1,3-Galactotriose (MNXM167257) + H2O (WATER)
Not balanced or not checked.
EC numbers: 3.2.1.23 (beta-galactosidase)

The same reaction in each source database:
- SABIO-RK 11385: H2O + beta-1,3-Galactotriose = beta-D-Galactose + beta-1,3-Galactobiose
